Ligand: SERTAD1
Organism: Homo sapiens
Protein name: SERTA domain-containing protein 1

Receptors in cell-cell communication lists:
AR (Androgen receptor): listed by ICELLNET v2, LIANA consensus, connectomeDB2020; plasma membrane ligand; PMID 30230528